Organism: Thermodesulfovibrio yellowstonii (strain ATCC 51303 / DSM 11347 / YP87)

Sub-pathway: (R)-pantothenate from (R)-pantoate and beta-alanine
Step 1 of 1: Pantothenate synthetase, gene panC (THEYE_A0461), UniProt B5YJ91, EC 6.3.2.1
  (R)-pantoate + beta-alanine + ATP = (R)-pantothenate + AMP + diphosphate + H(+) [RHEA:10912]
  Location: Cytoplasm
  Function: Catalyzes the condensation of pantoate with beta-alanine in an ATP-dependent reaction via a pantoyl-adenylate intermediate.
  Evidence for the pathway: by sequence model

Pathway: (R)-pantothenate biosynthesis (cofactor biosynthesis) in Thermodesulfovibrio yellowstonii (strain ATCC 51303 / DSM 11347 / YP87).
